Pathway: gluconeogenesis
Organism: Enterobacter sp. (strain 638)

Class: Carbohydrate biosynthesis

Member: Fructose-1,6-bisphosphatase class 1, gene fbp (Ent638_0418), UniProt A4W5X6, EC 3.1.3.11
  beta-D-fructose 1,6-bisphosphate + H2O = beta-D-fructose 6-phosphate + phosphate [RHEA:11064]
  Cofactors: Mg(2+)
  Location: Cytoplasm
  Evidence for the pathway: by sequence model
Member: Phosphoenolpyruvate carboxykinase (ATP), gene pckA (Ent638_3816), UniProt A4WFJ1, EC 4.1.1.49
  oxaloacetate + ATP = phosphoenolpyruvate + ADP + CO2 [RHEA:18617]
  Cofactors: Mn(2+)
  Location: Cytoplasm
  Function: Involved in the gluconeogenesis. Catalyzes the conversion of oxaloacetate (OAA) to phosphoenolpyruvate (PEP) through direct phosphoryl transfer between the nucleoside triphosphate and OAA.
  Evidence for the pathway: by sequence model
Member: Glucose-6-phosphate isomerase, gene pgi (Ent638_0230), UniProt A4W5E0, EC 5.3.1.9
  alpha-D-glucose 6-phosphate = beta-D-fructose 6-phosphate [RHEA:11816]
  Location: Cytoplasm
  Function: Catalyzes the reversible isomerization of glucose-6-phosphate to fructose-6-phosphate.
  Evidence for the pathway: by sequence model
Member: Triosephosphate isomerase, gene tpiA (Ent638_4052), UniProt A4WG77, EC 5.3.1.1
  D-glyceraldehyde 3-phosphate = dihydroxyacetone phosphate [RHEA:18585]
  Location: Cytoplasm
  Evidence for the pathway: by sequence model
